Organism: Burkholderia pseudomallei (strain 1106a)

Sub-pathway: L-isoleucine from 2-oxobutanoate
Step 2 of 4: Ketol-acid reductoisomerase (NADP(+)), gene ilvC (BURPS1106A_1283), UniProt A3NT91, EC 1.1.1.86
  (2R)-2,3-dihydroxy-3-methylbutanoate + NADP(+) = (2S)-2-acetolactate + NADPH + H(+) [RHEA:22068]
  (2R,3R)-2,3-dihydroxy-3-methylpentanoate + NADP(+) = (S)-2-ethyl-2-hydroxy-3-oxobutanoate + NADPH + H(+) [RHEA:13493]
  Cofactors: Mg(2+)
  Function: Involved in the biosynthesis of branched-chain amino acids (BCAA). Catalyzes an alkyl-migration followed by a ketol-acid reduction of (S)-2-acetolactate (S2AL) to yield (R)-2,3-dihydroxy-isovalerate. In the isomerase reaction, S2AL is rearranged via a Mg-dependent methyl migration to produce 3-hydroxy-3-methyl-2-ketobutyrate (HMKB). In the reductase reaction, this 2-ketoacid undergoes a metal-dependent reduction by NADPH to yield (R)-2,3-dihydroxy-isovalerate.
  Evidence for the pathway: by sequence model
Step 3 of 4: Dihydroxy-acid dehydratase, gene ilvD (BURPS1106A_1027), UniProt A3NSI6, EC 4.2.1.9
  (2R)-2,3-dihydroxy-3-methylbutanoate => 3-methyl-2-oxobutanoate + H2O [RHEA:24809]
  (2R,3R)-2,3-dihydroxy-3-methylpentanoate => (S)-3-methyl-2-oxopentanoate + H2O [RHEA:27694]
  Cofactors: [2Fe-2S] cluster, Mg(2+)
  Evidence for the pathway: by sequence model

Pathway: L-isoleucine biosynthesis (amino-acid biosynthesis) in Burkholderia pseudomallei (strain 1106a).
